Regulated entity: GRPR
Type: protein
Organism: Homo sapiens
Identifier: P30550
Protein name: Gastrin-releasing peptide receptor

Curated causal relations that act on it:
- GRP (Gastrin-releasing peptide) up-regulates GRPR by binding.
  Evidence (PMID 17251915; Homo sapiens): Indeed, many potent mitogens such as thrombin, lysophosphatidic acid (lpa), gastrin-releasing peptide (grp), endothelin and prostaglandins stimulate cell proliferation by acting on their cognate gpcrs in various cell types.
- Bombesin (small molecule) up-regulates the activity of GRPR by chemical activation.
  Evidence (PMID 31160049; Homo sapiens, HEK-293A cell; Ligand-GPCR dataset): Here we systematically quantified ligand-induced interactions between 148 GPCRs and all 11 unique G alpha subunit C-termini. For each receptor, we probed chimeric G alpha subunit activation via a transforming growth factor-alpha (TGF alpha) shedding response in HEK293 cells lacking endogenous Gq/11- and G12/13- signaling.   We defined positive coupling if any member of the subfamily scored LogRAi ≥ -1 and negative coupling if all of the members scored LogRAi < -1 (Figure 3A-B). ROC analysis gives AUC = 0.78 (Figure S4A) when considering high-confidence known coupling data and suggested a threshold of LogRAi ≥ -1.0 for defining true couplings.   The score associated to this interaction has a LogRAi ≥ -1.0.